A drug

Properties
  Formula: C25H34N3O9PS. Ca. xH2O

Efficacy
  Antiviral, HIV protease inhibitor

Targets
  HIV protease

Pathways of the targets
  Viral genome structure (ko03230)
  Viral life cycle - HIV-1 (ko03250)

Metabolism
  Enzyme: CYP3A4

Interactions
  CYP inhibition: CYP3A4

Class
  Antiviral
  DG03107  Anti-HIV agent
  DG01647  HIV protease inhibitor
  Metabolizing enzyme substrate
  DG01633  CYP3A/CYP3A4 substrate
  DG02913  CYP3A4 substrate
  Metabolizing enzyme inhibitor
  DG02852  CYP3A/CYP3A4 inhibitor
  DG01522  CYP3A4 inhibitor

This drug is Fosamprenavir calcium hydrate (JAN).
KEGG drug D02867
Also called: Lexiva (TN)

Classification
  Anatomical Therapeutic Chemical (ATC) classification > J ANTIINFECTIVES FOR SYSTEMIC USE > J05 ANTIVIRALS FOR SYSTEMIC USE > J05A DIRECT ACTING ANTIVIRALS > J05AE Protease inhibitors > J05AE07 Fosamprenavir
  USP drug classification > Antivirals > Anti-HIV Agents, Protease Inhibitors (PI) > Fosamprenavir
  Drug groups > Antiviral > DG03107  Anti-HIV agent > DG01647  HIV protease inhibitor > DG00656  Fosamprenavir
  Drug groups > Metabolizing enzyme substrate > DG01633  CYP3A/CYP3A4 substrate > DG02913  CYP3A4 substrate > DG00656  Fosamprenavir
  Drug groups > Metabolizing enzyme inhibitor > DG02852  CYP3A/CYP3A4 inhibitor > DG01522  CYP3A4 inhibitor > DG00656  Fosamprenavir
  Antimicrobials > Antivirals > Polyprotein cleavage inhibitor > HIV protease inhibitor
  New drug approvals in Japan [br08318.html] > Drugs with new active ingredients
  Drug metabolizing enzymes and transporters [br08309.html] > Drug metabolizing enzymes

Comment
  Active form of prodrug: Amprenavir
  ATC code: J05AE07
  Chemical structure group: DG00656
  Product (DG00656): D03835<US>

Cross-references
  PubChem: 17397024
  LigandBox: D02867
